MNXR144165: RXNQT-4328.c

Reaction: Deoxydesulfoglucohirsutin + UDP + H(+) = UDP-alpha-D-glucose + 9-[(methylthio)nonyl]thiohydroximic acid
Mass and charge balanced.
Compounds:
- Deoxydesulfoglucohirsutin (MNXM10454; chebi:182620), C16H31NO6S2, charge 0, SMILES CSCCCCCCCC/C(=N/O)S[C@@H]1O[C@H](CO)[C@@H](O)[C@H](O)[C@H]1O
- UDP (MNXM1102128; chebi:58223), C9H11N2O12P2, charge -3, SMILES O=C1C=CN([C@@H]2O[C@H](COP(=O)([O-])OP(=O)([O-])[O-])[C@@H](O)[C@H]2O)C(=O)N1
- H(+) (MNXM1; mnx:PROTON), H, charge 1, SMILES [H+]
- UDP-alpha-D-glucose (MNXM1364019; chebi:58885), C15H22N2O17P2, charge -2, SMILES O=C1C=CN([C@@H]2O[C@H](COP(=O)([O-])OP(=O)([O-])O[C@H]3O[C@H](CO)[C@@H](O)[C@H](O)[C@H]3O)[C@@H](O)[C@H]2O)C(=O)N1
- 9-[(methylthio)nonyl]thiohydroximic acid (MNXM8227; chebi:133389), C10H21NOS2, charge 0, SMILES CSCCCCCCCCC(S)=NO
EC numbers: 2.4.1.195 (N-hydroxythioamide S-beta-glucosyltransferase)

The same reaction in each source database:
- MetaCyc RXNQT-4328: UDP-alpha-D-glucose + (Z)-omega-(methylsulfanyl)nonyl-thiohydroximate => 8-(methylsulfanyl)octyl-desulfoglucosinolate + UDP + H+
- ModelSEED rxn27054 (RXNQT-4328.c): H+ + 9-methylthiononylhydroximate + UDP-GLUCOSE = UDP + 8-methylthiooctyldesulfoglucosinolate
- ModelSEED rxn37543 (RXNQT-4328.c.metaexp.CPD-12575): UDP-glucose + H+ + 9-methylthiononylhydroximate = UDP + 8-methylthiooctyldesulfoglucosinolate
